Text mining of the figure suggests these Homo sapiens genes: NLRP3, TLR4, IL1B

Caption: Activation signals of inflammasomes. Signal 1 is provided by ligands of other pattern recognition receptors like TLR4, which, upon binding to exogenous pathogen-associated molecular patterns like LPSs, activates the downstream NFκB signaling pathway. NFκB translocates to the nucleus and induces expression of NLRP3 as well as other proinflammatory cytokines. Signal 2 includes organelle dysfunction (e.g., loss of plasma membrane integrity, lysosome rupture, mitochondrial dysfunction, ROS production, or autophagy induced by endoplasmic reticulum stress), invasion of microbial products (e.g., microbial protein, DNA), and perturbed homeostatic set points of cellular processes (e.g., aberrations in metabolites or influx of ions). Once assembled, the inflammasomes activate caspase-1, which subsequently cleaves the proinflammatory IL-1 family of cytokines into their bioactive forms, leading to pyroptosis. ASC, apoptosis-associated speck-like protein containing a caspase recruitment domain; ER, endoplasmic reticulum; NLRP3, NOD-like receptor protein 3; ROS, reactive oxygen species.
Paper: Immune System: An Emerging Player in Mediating Effects of Endocrine Disruptors on Metabolic Health. Amita Bansal, et al. Endocrinology. 2018 Jan;159(1):32-45. PMC5761609, F3
Pathway figure: Activation signals of inflammasomes
